Left side:
- a quinone [1,4-benzoquinones]: CHEBI:132124; formula C6O2R4, charge 0; SMILES [1*]C1=C([2*])C(=O)C([3*])=C([4*])C1=O
- NADH [NADH(2−)]: CHEBI:57945; formula C21H27N7O14P2, charge -2; SMILES NC(=O)C1=CN([C@@H]2O[C@H](COP(=O)([O-])OP(=O)([O-])OC[C@H]3O[C@@H](n4cnc5c(N)ncnc54)[C@H](O)[C@@H]3O)[C@@H](O)[C@H]2O)C=CC1
- 5 x H(+) [hydron] (inside): CHEBI:15378; formula H, charge 1; SMILES [H+]
Right side:
- a quinol [hydroquinones]: CHEBI:24646; formula C6H2O2R4, charge 0; SMILES [1*]c1c([2*])c(O)c([3*])c([4*])c1O
- NAD(+) [NAD(1−)]: CHEBI:57540; formula C21H26N7O14P2, charge -1; SMILES NC(=O)c1ccc[n+]([C@@H]2O[C@H](COP(=O)([O-])OP(=O)([O-])OC[C@H]3O[C@@H](n4cnc5c(N)ncnc54)[C@H](O)[C@@H]3O)[C@@H](O)[C@H]2O)c1
- 4 x H(+) [hydron] (outside): CHEBI:15378; formula H, charge 1; SMILES [H+]
Reaction SMILES (left to right): [1*]C1=C([2*])C(=O)C([3*])=C([4*])C1=O.NC(=O)C1=CN([C@@H]2O[C@H](COP(=O)([O-])OP(=O)([O-])OC[C@H]3O[C@@H](N4C=NC5=C4N=CN=C5N)[C@H](O)[C@@H]3O)[C@@H](O)[C@H]2O)C=CC1.[H+].[H+].[H+].[H+].[H+]>>[1*]C1=C(O)C([4*])=C([3*])C(O)=C1[2*].NC(=O)C1=CC=C[N+]([C@@H]2O[C@H](COP(=O)([O-])OP(=O)([O-])OC[C@H]3O[C@@H](N4C=NC5=C4N=CN=C5N)[C@H](O)[C@@H]3O)[C@@H](O)[C@H]2O)=C1.[H+].[H+].[H+].[H+]
Status: approved, transport across a membrane, chemically balanced.

Enzymes curated in Swiss-Prot (2926 proteins, 504 organisms):
- Thermus thermophilus (strain ATCC 27634 / DSM 579 / HB8): nqo7, NADH-quinone oxidoreductase subunit 7 (Q56217); nqo6, NADH-quinone oxidoreductase subunit 6 (Q56218); nqo5, NADH-quinone oxidoreductase subunit 5 (Q56219; experimental; PMID:16469879); nqo4, NADH-quinone oxidoreductase subunit 4 (Q56220); nqo2, NADH-quinone oxidoreductase subunit 2 (Q56221); nqo1, NADH-quinone oxidoreductase subunit 1 (Q56222); nqo3, NADH-quinone oxidoreductase subunit 3 (Q56223); nqo9, NADH-quinone oxidoreductase subunit 9 (Q56224; experimental; PMID:16469879); nqo10, NADH-quinone oxidoreductase subunit 10 (Q56225); nqo11, NADH-quinone oxidoreductase subunit 11 (Q56226; by sequence model); nqo12, NADH-quinone oxidoreductase subunit 12 (Q56227); nqo13, NADH-quinone oxidoreductase subunit 13 (Q56228); nqo14, NADH-quinone oxidoreductase subunit 14 (Q56229; by sequence model); nqo15, NADH-quinone oxidoreductase subunit 15 (Q5SKZ7); nqo8, NADH-quinone oxidoreductase subunit 8 (Q60019)
- Acidiphilium cryptum (strain JF-5): nuoB1, NADH-quinone oxidoreductase subunit B 1 (A5FX09; by sequence model); nuoD, NADH-quinone oxidoreductase subunit D (A5FX11; by sequence model); nuoN1, NADH-quinone oxidoreductase subunit N 1 (A5FX21; by sequence model); nuoN2, NADH-quinone oxidoreductase subunit N 2 (A5FXI8; by sequence model); nuoK, NADH-quinone oxidoreductase subunit K (A5FXJ1; by sequence model); nuoC, NADH-quinone oxidoreductase subunit C/D (A5FXJ8; by sequence model); nuoB2, NADH-quinone oxidoreductase subunit B 2 (A5FXJ9; by sequence model); nuoA, NADH-quinone oxidoreductase subunit A (A5FXK0; by sequence model)
- Acidithiobacillus ferrooxidans (strain ATCC 23270 / DSM 14882 / CIP 104768 / NCIMB 8455) (Ferrobacillus ferrooxidans (strain ATCC 23270)): nuoB, NADH-quinone oxidoreductase subunit B (B7J6H2; by sequence model); nuoN, NADH-quinone oxidoreductase subunit N (B7J7T2; by sequence model); nuoK, NADH-quinone oxidoreductase subunit K (B7J7T5; by sequence model); nuoC, NADH-quinone oxidoreductase subunit C (B7J7U3; by sequence model)
- Acidithiobacillus ferrooxidans (strain ATCC 53993 / BNL-5-31) (Leptospirillum ferrooxidans (ATCC 53993)): nuoB1, NADH-quinone oxidoreductase subunit B 1 (B5EM21; by sequence model); nuoK, NADH-quinone oxidoreductase subunit K (B5EN61; by sequence model); nuoD, NADH-quinone oxidoreductase subunit D (B5EN68; by sequence model); nuoC, NADH-quinone oxidoreductase subunit C (B5EN69; by sequence model); nuoB2, NADH-quinone oxidoreductase subunit B 2 (B5EN70; by sequence model); nuoA, NADH-quinone oxidoreductase subunit A (B5EN71; by sequence model)
- Acidobacterium capsulatum (strain ATCC 51196 / DSM 11244 / BCRC 80197 / JCM 7670 / NBRC 15755 / NCIMB 13165 / 161): nuoN2, NADH-quinone oxidoreductase subunit N 2 (C1F223; by sequence model); nuoN1, NADH-quinone oxidoreductase subunit N 1 (C1F9D0; by sequence model); nuoK, NADH-quinone oxidoreductase subunit K (C1F9D3; by sequence model)
- Acidothermus cellulolyticus (strain ATCC 43068 / DSM 8971 / 11B): nuoB, NADH-quinone oxidoreductase subunit B (A0LRI2; by sequence model); nuoC, NADH-quinone oxidoreductase subunit C (A0LRI3; by sequence model); nuoD, NADH-quinone oxidoreductase subunit D (A0LRI4; by sequence model); nuoH, NADH-quinone oxidoreductase subunit H (A0LRI8; by sequence model); nuoI, NADH-quinone oxidoreductase subunit I (A0LRI9; by sequence model); nuoK, NADH-quinone oxidoreductase subunit K (A0LRJ1; by sequence model); nuoN, NADH-quinone oxidoreductase subunit N (A0LRJ4; by sequence model)
- Acidovorax ebreus (strain TPSY) (Diaphorobacter sp. (strain TPSY)): nuoB, NADH-quinone oxidoreductase subunit B (B9MEL5; by sequence model)
- Acidovorax sp. (strain JS42): nuoA, NADH-quinone oxidoreductase subunit A (A1W4M2; by sequence model); nuoB, NADH-quinone oxidoreductase subunit B (A1W4M3; by sequence model); nuoC, NADH-quinone oxidoreductase subunit C (A1W4M4; by sequence model); nuoD, NADH-quinone oxidoreductase subunit D (A1W4M5; by sequence model); nuoH, NADH-quinone oxidoreductase subunit H (A1W4M9; by sequence model); nuoI, NADH-quinone oxidoreductase subunit I (A1W4N0; by sequence model)
- Acinetobacter baumannii (strain AB0057): nuoB, NADH-quinone oxidoreductase subunit B (B7I740; by sequence model); nuoC, NADH-quinone oxidoreductase subunit C/D (B7I741; by sequence model); nuoK, NADH-quinone oxidoreductase subunit K (B7I748; by sequence model); nuoN, NADH-quinone oxidoreductase subunit N (B7I751; by sequence model)
- Acinetobacter baumannii (strain AB307-0294): nuoK, NADH-quinone oxidoreductase subunit K (B7GZB2; by sequence model); nuoC, NADH-quinone oxidoreductase subunit C/D (B7GZB9; by sequence model); nuoB, NADH-quinone oxidoreductase subunit B (B7GZC0; by sequence model)
- Acinetobacter baumannii (strain ACICU): nuoA, NADH-quinone oxidoreductase subunit A (B2HU41; by sequence model); nuoB, NADH-quinone oxidoreductase subunit B (B2HU42; by sequence model); nuoC, NADH-quinone oxidoreductase subunit C/D (B2HU43; by sequence model); nuoI, NADH-quinone oxidoreductase subunit I (B2HU48; by sequence model); nuoK, NADH-quinone oxidoreductase subunit K (B2HU50; by sequence model)
- Acinetobacter baumannii (strain ATCC 17978 / DSM 105126 / CIP 53.77 / LMG 1025 / NCDC KC755 / 5377): nuoA, NADH-quinone oxidoreductase subunit A (A3M2P8; by sequence model); nuoB, NADH-quinone oxidoreductase subunit B (A3M2P9; by sequence model); nuoC, NADH-quinone oxidoreductase subunit C/D (A3M2Q0; by sequence model); nuoH, NADH-quinone oxidoreductase subunit H (A3M2Q4; by sequence model); nuoI, NADH-quinone oxidoreductase subunit I (A3M2Q5; by sequence model); nuoK, NADH-quinone oxidoreductase subunit K (A3M2Q7; by sequence model)
- Acinetobacter baumannii (strain AYE): nuoB, NADH-quinone oxidoreductase subunit B (B0V7U7; by sequence model); nuoA, NADH-quinone oxidoreductase subunit A (B0V7U8; by sequence model); nuoK, NADH-quinone oxidoreductase subunit K (B0V892; by sequence model); nuoI, NADH-quinone oxidoreductase subunit I (B0V894; by sequence model); nuoC, NADH-quinone oxidoreductase subunit C/D (B0V899; by sequence model)
- Acinetobacter baumannii (strain SDF): nuoK, NADH-quinone oxidoreductase subunit K (B0VU47; by sequence model); nuoI, NADH-quinone oxidoreductase subunit I (B0VU49; by sequence model); nuoC, NADH-quinone oxidoreductase subunit C/D (B0VU54; by sequence model); nuoB, NADH-quinone oxidoreductase subunit B (B0VU55; by sequence model); nuoA, NADH-quinone oxidoreductase subunit A (B0VU56; by sequence model)
- Acinetobacter baylyi (strain ATCC 33305 / BD413 / ADP1): nuoK, NADH-quinone oxidoreductase subunit K (Q6FE62; by sequence model); nuoI, NADH-quinone oxidoreductase subunit I (Q6FE64; by sequence model); nuoH, NADH-quinone oxidoreductase subunit H (Q6FE65; by sequence model); nuoC, NADH-quinone oxidoreductase subunit C/D (Q6FE69; by sequence model); nuoB, NADH-quinone oxidoreductase subunit B (Q6FE70; by sequence model); nuoA, NADH-quinone oxidoreductase subunit A (Q6FE71; by sequence model)
- Aeromonas hydrophila subsp. hydrophila (strain ATCC 7966 / DSM 30187 / BCRC 13018 / CCUG 14551 / JCM 1027 / KCTC 2358 / NCIMB 9240 / NCTC 8049): nuoN, NADH-quinone oxidoreductase subunit N (A0KJ55; by sequence model); nuoK, NADH-quinone oxidoreductase subunit K (A0KJ58; by sequence model); nuoI, NADH-quinone oxidoreductase subunit I (A0KJ60; by sequence model); nuoH, NADH-quinone oxidoreductase subunit H (A0KJ61; by sequence model); nuoC, NADH-quinone oxidoreductase subunit C/D (A0KJ65; by sequence model); nuoB, NADH-quinone oxidoreductase subunit B (A0KJ66; by sequence model); nuoA, NADH-quinone oxidoreductase subunit A (A0KJ67; by sequence model)
- Aeromonas salmonicida (strain A449): nuoK, NADH-quinone oxidoreductase subunit K (A4SLN5; by sequence model); nuoI, NADH-quinone oxidoreductase subunit I (A4SLN7; by sequence model); nuoH, NADH-quinone oxidoreductase subunit H (A4SLN8; by sequence model); nuoC, NADH-quinone oxidoreductase subunit C/D (A4SLP2; by sequence model); nuoB, NADH-quinone oxidoreductase subunit B (A4SLP3; by sequence model); nuoA, NADH-quinone oxidoreductase subunit A (A4SLP4; by sequence model)
- Afipia carboxidovorans (strain ATCC 49405 / DSM 1227 / KCTC 32145 / OM5) (Oligotropha carboxidovorans): nuoB, NADH-quinone oxidoreductase subunit B (B6JGW0; by sequence model); nuoD, NADH-quinone oxidoreductase subunit D (B6JGW3; by sequence model); nuoI, NADH-quinone oxidoreductase subunit I (B6JH51; by sequence model)
- Agrobacterium fabrum (strain C58 / ATCC 33970) (Agrobacterium tumefaciens (strain C58)): nuoK, NADH-quinone oxidoreductase subunit K (A9CJA4; by sequence model); nuoD, NADH-quinone oxidoreductase subunit D (A9CJA9; by sequence model); nuoC, NADH-quinone oxidoreductase subunit C (A9CJB1; by sequence model); nuoB, NADH-quinone oxidoreductase subunit B (A9CJB2; by sequence model); nuoI, NADH-quinone oxidoreductase subunit I (Q8UFW9; by sequence model); nuoH, NADH-quinone oxidoreductase subunit H (Q8UFX0; by sequence model)
- Akkermansia muciniphila (strain ATCC BAA-835 / DSM 22959 / JCM 33894 / BCRC 81048 / CCUG 64013 / CIP 107961 / Muc): nuoK, NADH-quinone oxidoreductase subunit K (B2ULY3; by sequence model); nuoD, NADH-quinone oxidoreductase subunit D (B2ULZ0; by sequence model); nuoB, NADH-quinone oxidoreductase subunit B (B2UPT6; by sequence model)
- Albidiferax ferrireducens (strain ATCC BAA-621 / DSM 15236 / T118) (Rhodoferax ferrireducens): nuoK, NADH-quinone oxidoreductase subunit K (Q21YB7; by sequence model); nuoI, NADH-quinone oxidoreductase subunit I (Q21YB9; by sequence model); nuoH, NADH-quinone oxidoreductase subunit H (Q21YC0; by sequence model); nuoD, NADH-quinone oxidoreductase subunit D (Q21YC4; by sequence model); nuoC, NADH-quinone oxidoreductase subunit C (Q21YC5; by sequence model); nuoB, NADH-quinone oxidoreductase subunit B (Q21YC6; by sequence model); nuoA, NADH-quinone oxidoreductase subunit A (Q21YC7; by sequence model)
- Aliarcobacter butzleri (strain RM4018) (Arcobacter butzleri): nuoN, NADH-quinone oxidoreductase subunit N (A8ERK3; by sequence model); nuoK, NADH-quinone oxidoreductase subunit K (A8ERK6; by sequence model); nuoC, NADH-quinone oxidoreductase subunit C/D (A8ERL4; by sequence model); nuoB, NADH-quinone oxidoreductase subunit B (A8ERL5; by sequence model)
- Alkalilimnicola ehrlichii (strain ATCC BAA-1101 / DSM 17681 / MLHE-1): nuoB, NADH-quinone oxidoreductase subunit B (Q0A776; by sequence model); nuoC, NADH-quinone oxidoreductase subunit C (Q0A777; by sequence model); nuoD, NADH-quinone oxidoreductase subunit D (Q0A778; by sequence model); nuoH, NADH-quinone oxidoreductase subunit H (Q0A782; by sequence model); nuoI, NADH-quinone oxidoreductase subunit I (Q0A783; by sequence model); nuoK, NADH-quinone oxidoreductase subunit K (Q0A785; by sequence model); nuoN, NADH-quinone oxidoreductase subunit N (Q0A788; by sequence model)
- Amoebophilus asiaticus (strain 5a2): nuoD, NADH-quinone oxidoreductase subunit D (B3ES55; by sequence model); nuoB, NADH-quinone oxidoreductase subunit B (B3ET80; by sequence model)
- Anaeromyxobacter dehalogenans (strain 2CP-C): nuoK, NADH-quinone oxidoreductase subunit K (Q2IHA4; by sequence model); nuoI1, NADH-quinone oxidoreductase subunit I 1 (Q2IL01; by sequence model); nuoD1, NADH-quinone oxidoreductase subunit D 1 (Q2IL06; by sequence model); nuoB2, NADH-quinone oxidoreductase subunit B 2 (Q2IL09; by sequence model); nuoA, NADH-quinone oxidoreductase subunit A (Q2IL11; by sequence model); nuoB1, NADH-quinone oxidoreductase subunit B 1 (Q2IL12; by sequence model); nuoI2, NADH-quinone oxidoreductase subunit I 2 (Q2IL14; by sequence model); nuoH, NADH-quinone oxidoreductase subunit H (Q2IL15; by sequence model); nuoD2, NADH-quinone oxidoreductase subunit D 2 (Q2IL16; by sequence model)
- Anaeromyxobacter dehalogenans (strain ATCC BAA-258 / DSM 21875 / 2CP-1): nuoN, NADH-quinone oxidoreductase subunit N (B8JAZ0; by sequence model); nuoK, NADH-quinone oxidoreductase subunit K (B8JBR1; by sequence model); nuoB, NADH-quinone oxidoreductase subunit B (B8JH22; by sequence model)
- Anaeromyxobacter sp. (strain Fw109-5): nuoN, NADH-quinone oxidoreductase subunit N (A7H9U1; by sequence model); nuoD1, NADH-quinone oxidoreductase subunit D 1 (A7H9U8; by sequence model); nuoB1, NADH-quinone oxidoreductase subunit B 1 (A7H9V0; by sequence model); nuoA, NADH-quinone oxidoreductase subunit A (A7H9V2; by sequence model); nuoB2, NADH-quinone oxidoreductase subunit B 2 (A7H9V3; by sequence model); nuoD2, NADH-quinone oxidoreductase subunit D 2 (A7H9V5; by sequence model); nuoI, NADH-quinone oxidoreductase subunit I (A7H9V8; by sequence model); nuoK, NADH-quinone oxidoreductase subunit K (A7HIH8; by sequence model)
- Anaeromyxobacter sp. (strain K): nuoD1, NADH-quinone oxidoreductase subunit D 1 (B4UIA2; by sequence model); nuoB1, NADH-quinone oxidoreductase subunit B 1 (B4UIA4; by sequence model); nuoA, NADH-quinone oxidoreductase subunit A (B4UIA6; by sequence model); nuoB2, NADH-quinone oxidoreductase subunit B 2 (B4UIA7; by sequence model); nuoD2, NADH-quinone oxidoreductase subunit D 2 (B4UIA9; by sequence model); nuoK, NADH-quinone oxidoreductase subunit K (B4UIW0; by sequence model)
- Anaplasma marginale (strain Florida): nuoB, NADH-quinone oxidoreductase subunit B (B9KI91; by sequence model); nuoN, NADH-quinone oxidoreductase subunit N (B9KIT6; by sequence model)
- Anaplasma marginale (strain St. Maries): nuoI, NADH-quinone oxidoreductase subunit I (Q5PAK7; by sequence model); nuoH, NADH-quinone oxidoreductase subunit H (Q5PAQ2; by sequence model); nuoD, NADH-quinone oxidoreductase subunit D (Q5PAR3; by sequence model); nuoB, NADH-quinone oxidoreductase subunit B (Q5PB32; by sequence model)
- Anaplasma phagocytophilum (strain HZ): nuoI, NADH-quinone oxidoreductase subunit I (Q2GJS3; by sequence model); nuoD, NADH-quinone oxidoreductase subunit D (Q2GJY9; by sequence model); nuoH, NADH-quinone oxidoreductase subunit H (Q2GK09; by sequence model); nuoB, NADH-quinone oxidoreductase subunit B (Q2GKI6; by sequence model); nuoN, NADH-quinone oxidoreductase subunit N (Q2GKQ9; by sequence model)
- Anoxybacillus flavithermus (strain DSM 21510 / WK1): nuoN, NADH-quinone oxidoreductase subunit N (B7GME1; by sequence model); nuoK, NADH-quinone oxidoreductase subunit K (B7GME4; by sequence model); nuoH, NADH-quinone oxidoreductase subunit H (B7GME7; by sequence model); nuoB, NADH-quinone oxidoreductase subunit B (B7GMF0; by sequence model)
- Aquifex aeolicus (strain VF5): nuoC1, NADH-quinone oxidoreductase subunit C/D 1 (O66826); nuoF, NADH-quinone oxidoreductase subunit F (O66841); nuoE, NADH-quinone oxidoreductase subunit E (O66842); nuoB, NADH-quinone oxidoreductase subunit B (O67334; by sequence model); nuoC2, NADH-quinone oxidoreductase subunit C/D 2 (O67335); nuoH, NADH-quinone oxidoreductase subunit H (O67336; by sequence model); nuoI, NADH-quinone oxidoreductase subunit I (O67337; by sequence model); nuoK1, NADH-quinone oxidoreductase subunit K 1 (O67339; by sequence model); nuoN1, NADH-quinone oxidoreductase subunit N 1 (O67342; by sequence model); nuoI2, NADH-quinone oxidoreductase subunit I 2 (O67386; by sequence model); nuoK2, NADH-quinone oxidoreductase subunit K 2 (O67388; by sequence model); nuoN2, NADH-quinone oxidoreductase subunit N 2 (O67391; by sequence model)
- Aromatoleum aromaticum (strain DSM 19018 / LMG 30748 / EbN1) (Azoarcus sp. (strain EbN1)): nuoK, NADH-quinone oxidoreductase subunit K (Q5P1E0; by sequence model); nuoI, NADH-quinone oxidoreductase subunit I (Q5P1E2; by sequence model); nuoH, NADH-quinone oxidoreductase subunit H (Q5P1E3; by sequence model); nuoD, NADH-quinone oxidoreductase subunit D (Q5P1E7; by sequence model); nuoC, NADH-quinone oxidoreductase subunit C (Q5P1E8; by sequence model); nuoB, NADH-quinone oxidoreductase subunit B (Q5P1E9; by sequence model)
- Azoarcus olearius: nuoB2, NADH-quinone oxidoreductase subunit B 2 (A1K3P1; by sequence model); nuoB1, NADH-quinone oxidoreductase subunit B 1 (A1K5A9; by sequence model); nuoC, NADH-quinone oxidoreductase subunit C (A1K5B0; by sequence model); nuoD, NADH-quinone oxidoreductase subunit D (A1K5B1; by sequence model); nuoH, NADH-quinone oxidoreductase subunit H (A1K5B5; by sequence model); nuoI, NADH-quinone oxidoreductase subunit I (A1K5B6; by sequence model); nuoK, NADH-quinone oxidoreductase subunit K (A1K5B8; by sequence model); nuoN, NADH-quinone oxidoreductase subunit N (A1K5C1; by sequence model)
- Azobacteroides pseudotrichonymphae genomovar. CFP2: nuoN, NADH-quinone oxidoreductase subunit N (B6YQ48; by sequence model); nuoB, NADH-quinone oxidoreductase subunit B (B6YR59; by sequence model); nuoH, NADH-quinone oxidoreductase subunit H (B6YR61; by sequence model)
- Azorhizobium caulinodans (strain ATCC 43989 / DSM 5975 / JCM 20966 / LMG 6465 / NBRC 14845 / NCIMB 13405 / ORS 571): nuoB, NADH-quinone oxidoreductase subunit B (A8I3Y7; by sequence model); nuoC, NADH-quinone oxidoreductase subunit C (A8I3Y9; by sequence model); nuoD, NADH-quinone oxidoreductase subunit D (A8I3Z3; by sequence model); nuoI, NADH-quinone oxidoreductase subunit I (A8I407; by sequence model); nuoK, NADH-quinone oxidoreductase subunit K (A8I413; by sequence model); nuoN, NADH-quinone oxidoreductase subunit N (A8I421; by sequence model)
- Azotobacter vinelandii (strain DJ / ATCC BAA-1303): nuoB, NADH-quinone oxidoreductase subunit B (C1DL15; by sequence model); nuoC, NADH-quinone oxidoreductase subunit C/D (C1DL16; by sequence model); nuoH, NADH-quinone oxidoreductase subunit H (C1DL20; by sequence model); nuoK, NADH-quinone oxidoreductase subunit K (C1DL23; by sequence model)
- Bacillus anthracis: nuoA, NADH-quinone oxidoreductase subunit A (Q81K00; by sequence model); nuoB, NADH-quinone oxidoreductase subunit B (Q81K01; by sequence model); nuoD, NADH-quinone oxidoreductase subunit D (Q81K03; by sequence model); nuoH, NADH-quinone oxidoreductase subunit H (Q81K04; by sequence model); nuoK, NADH-quinone oxidoreductase subunit K (Q81K07; by sequence model); nuoN, NADH-quinone oxidoreductase subunit N (Q81K10; by sequence model)
- Bacillus anthracis (strain A0248): nuoK, NADH-quinone oxidoreductase subunit K (C3P1E2; by sequence model); nuoH, NADH-quinone oxidoreductase subunit H (C3P1E5; by sequence model); nuoB, NADH-quinone oxidoreductase subunit B (C3P1E8; by sequence model)
- Bacillus anthracis (strain CDC 684 / NRRL 3495): nuoK, NADH-quinone oxidoreductase subunit K (C3LFG7; by sequence model); nuoH, NADH-quinone oxidoreductase subunit H (C3LFH0; by sequence model); nuoB, NADH-quinone oxidoreductase subunit B (C3LFH3; by sequence model)
- Bacillus cereus (strain 03BB102): nuoK, NADH-quinone oxidoreductase subunit K (C1F0L6; by sequence model); nuoH, NADH-quinone oxidoreductase subunit H (C1F0L9; by sequence model); nuoB, NADH-quinone oxidoreductase subunit B (C1F0M2; by sequence model)
- Bacillus cereus (strain AH187): nuoK, NADH-quinone oxidoreductase subunit K (B7HY51; by sequence model); nuoH, NADH-quinone oxidoreductase subunit H (B7HY54; by sequence model); nuoB, NADH-quinone oxidoreductase subunit B (B7HY57; by sequence model)
- Bacillus cereus (strain AH820): nuoK, NADH-quinone oxidoreductase subunit K (B7JGL8; by sequence model); nuoH, NADH-quinone oxidoreductase subunit H (B7JGM1; by sequence model); nuoB, NADH-quinone oxidoreductase subunit B (B7JGM4; by sequence model)
- Bacillus cereus (strain ATCC 10987 / NRS 248): nuoA, NADH-quinone oxidoreductase subunit A (Q72XF3; by sequence model); nuoB, NADH-quinone oxidoreductase subunit B (Q72XF4; by sequence model); nuoD, NADH-quinone oxidoreductase subunit D (Q72XF6; by sequence model); nuoH, NADH-quinone oxidoreductase subunit H (Q72XF7; by sequence model); nuoK, NADH-quinone oxidoreductase subunit K (Q72XG0; by sequence model)
- Bacillus cereus (strain ATCC 14579 / DSM 31 / CCUG 7414 / JCM 2152 / NBRC 15305 / NCIMB 9373 / NCTC 2599 / NRRL B-3711): nuoA, NADH-quinone oxidoreductase subunit A (Q814W6; by sequence model); nuoB, NADH-quinone oxidoreductase subunit B (Q814W7; by sequence model); nuoD, NADH-quinone oxidoreductase subunit D (Q814W9; by sequence model); nuoH, NADH-quinone oxidoreductase subunit H (Q814X0; by sequence model); nuoK, NADH-quinone oxidoreductase subunit K (Q814X3; by sequence model)
- Bacillus cereus (strain B4264): nuoK, NADH-quinone oxidoreductase subunit K (B7HFI9; by sequence model); nuoH, NADH-quinone oxidoreductase subunit H (B7HFJ2; by sequence model); nuoB, NADH-quinone oxidoreductase subunit B (B7HFJ5; by sequence model)
- Bacillus cereus (strain G9842): nuoK, NADH-quinone oxidoreductase subunit K (B7IQU6; by sequence model); nuoH, NADH-quinone oxidoreductase subunit H (B7IQU9; by sequence model); nuoB, NADH-quinone oxidoreductase subunit B (B7IQV2; by sequence model)
- Bacillus cereus (strain Q1): nuoK, NADH-quinone oxidoreductase subunit K (B9IRS5; by sequence model); nuoH, NADH-quinone oxidoreductase subunit H (B9IRS8; by sequence model); nuoB, NADH-quinone oxidoreductase subunit B (B9IRT1; by sequence model)
- Bacillus cereus (strain ZK / E33L): nuoA, NADH-quinone oxidoreductase subunit A (Q630U8; by sequence model); nuoB, NADH-quinone oxidoreductase subunit B (Q630U9; by sequence model); nuoD, NADH-quinone oxidoreductase subunit D (Q630V1; by sequence model); nuoH, NADH-quinone oxidoreductase subunit H (Q630V2; by sequence model); nuoK, NADH-quinone oxidoreductase subunit K (Q630V5; by sequence model)
- Bacillus cytotoxicus (strain DSM 22905 / CIP 110041 / 391-98 / NVH 391-98): nuoK, NADH-quinone oxidoreductase subunit K (A7GV44; by sequence model); nuoH, NADH-quinone oxidoreductase subunit H (A7GV47; by sequence model); nuoD, NADH-quinone oxidoreductase subunit D (A7GV48; by sequence model); nuoB, NADH-quinone oxidoreductase subunit B (A7GV50; by sequence model); nuoA, NADH-quinone oxidoreductase subunit A (A7GV51; by sequence model)
- Bacillus mycoides (strain KBAB4) (Bacillus weihenstephanensis): nuoK, NADH-quinone oxidoreductase subunit K (A9VS91; by sequence model); nuoH, NADH-quinone oxidoreductase subunit H (A9VS94; by sequence model); nuoD, NADH-quinone oxidoreductase subunit D (A9VS95; by sequence model); nuoB, NADH-quinone oxidoreductase subunit B (A9VS97; by sequence model); nuoA, NADH-quinone oxidoreductase subunit A (A9VS98; by sequence model)
- Bacillus thuringiensis (strain Al Hakam): nuoH, NADH-quinone oxidoreductase subunit H (A0RL87; by sequence model); nuoD, NADH-quinone oxidoreductase subunit D (A0RL88; by sequence model); nuoB, NADH-quinone oxidoreductase subunit B (A0RL90; by sequence model)
- Bacillus thuringiensis subsp. konkukian (strain 97-27): nuoA, NADH-quinone oxidoreductase subunit A (Q6HAY5; by sequence model); nuoB, NADH-quinone oxidoreductase subunit B (Q6HAY6; by sequence model); nuoD, NADH-quinone oxidoreductase subunit D (Q6HAY8; by sequence model); nuoH, NADH-quinone oxidoreductase subunit H (Q6HAY9; by sequence model); nuoK, NADH-quinone oxidoreductase subunit K (Q6HAZ2; by sequence model)
- Bacteroides fragilis (strain ATCC 25285 / DSM 2151 / CCUG 4856 / JCM 11019 / LMG 10263 / NCTC 9343 / Onslow / VPI 2553 / EN-2): nuoA, NADH-quinone oxidoreductase subunit A (Q5LH48; by sequence model); nuoB, NADH-quinone oxidoreductase subunit B (Q5LH49; by sequence model); nuoC, NADH-quinone oxidoreductase subunit C/D (Q5LH50; by sequence model); nuoH, NADH-quinone oxidoreductase subunit H (Q5LH51; by sequence model)
- Bacteroides fragilis (strain YCH46): nuoA, NADH-quinone oxidoreductase subunit A (Q64Y06; by sequence model); nuoB, NADH-quinone oxidoreductase subunit B (Q64Y07; by sequence model); nuoC, NADH-quinone oxidoreductase subunit C/D (Q64Y08; by sequence model); nuoH, NADH-quinone oxidoreductase subunit H (Q64Y09; by sequence model); nuoN, NADH-quinone oxidoreductase subunit N (Q64Y15; by sequence model)
- Bacteroides thetaiotaomicron (strain ATCC 29148 / DSM 2079 / JCM 5827 / CCUG 10774 / NCTC 10582 / VPI-5482 / E50): nuoA, NADH-quinone oxidoreductase subunit A (Q8A0F4; by sequence model); nuoB, NADH-quinone oxidoreductase subunit B (Q8A0F5; by sequence model); nuoC, NADH-quinone oxidoreductase subunit C/D (Q8A0F6; by sequence model); nuoH, NADH-quinone oxidoreductase subunit H (Q8A0F7; by sequence model)
- Bartonella bacilliformis (strain ATCC 35685 / KC583 / Herrer 020/F12,63): nuoB, NADH-quinone oxidoreductase subunit B (A1USW8; by sequence model); nuoC, NADH-quinone oxidoreductase subunit C (A1USW9; by sequence model); nuoD, NADH-quinone oxidoreductase subunit D (A1USX0; by sequence model); nuoH, NADH-quinone oxidoreductase subunit H (A1USX4; by sequence model); nuoI, NADH-quinone oxidoreductase subunit I (A1USX5; by sequence model); nuoK, NADH-quinone oxidoreductase subunit K (A1USX7; by sequence model); nuoN, NADH-quinone oxidoreductase subunit N (A1USY0; by sequence model)
- Bartonella grahamii (strain as4aup): nuoK, NADH-quinone oxidoreductase subunit K (C6ADP9; by sequence model)
- Bartonella henselae (strain ATCC 49882 / DSM 28221 / CCUG 30454 / Houston 1) (Rochalimaea henselae): nuoB, NADH-quinone oxidoreductase subunit B (Q6G389; by sequence model); nuoC, NADH-quinone oxidoreductase subunit C (Q6G390; by sequence model); nuoD, NADH-quinone oxidoreductase subunit D (Q6G391; by sequence model); nuoH, NADH-quinone oxidoreductase subunit H (Q6G395; by sequence model); nuoI, NADH-quinone oxidoreductase subunit I (Q6G396; by sequence model); nuoK, NADH-quinone oxidoreductase subunit K (Q6G398; by sequence model)
- Bartonella quintana (strain Toulouse) (Rochalimaea quintana): nuoK, NADH-quinone oxidoreductase subunit K (Q6FZY1; by sequence model); nuoI, NADH-quinone oxidoreductase subunit I (Q6FZY3; by sequence model); nuoH, NADH-quinone oxidoreductase subunit H (Q6FZY4; by sequence model); nuoD, NADH-quinone oxidoreductase subunit D (Q6FZY8; by sequence model); nuoC, NADH-quinone oxidoreductase subunit C (Q6FZY9; by sequence model); nuoB, NADH-quinone oxidoreductase subunit B (Q6FZZ0; by sequence model)
- Bartonella tribocorum (strain DSM 28219 / CCUG 45778 / CIP 105476 / IBS 506): nuoK, NADH-quinone oxidoreductase subunit K (A9IUM6; by sequence model); nuoI, NADH-quinone oxidoreductase subunit I (A9IUN3; by sequence model); nuoH, NADH-quinone oxidoreductase subunit H (A9IUN6; by sequence model); nuoD, NADH-quinone oxidoreductase subunit D (A9IUP7; by sequence model); nuoC, NADH-quinone oxidoreductase subunit C (A9IUQ0; by sequence model); nuoB, NADH-quinone oxidoreductase subunit B (A9IUQ3; by sequence model)
- Baumannia cicadellinicola subsp. Homalodisca coagulata: nuoA, NADH-quinone oxidoreductase subunit A (Q1LT89; by sequence model); nuoB, NADH-quinone oxidoreductase subunit B (Q1LT90; by sequence model); nuoC, NADH-quinone oxidoreductase subunit C/D (Q1LT91; by sequence model); nuoH, NADH-quinone oxidoreductase subunit H (Q1LT95; by sequence model); nuoI, NADH-quinone oxidoreductase subunit I (Q1LT96; by sequence model); nuoK, NADH-quinone oxidoreductase subunit K (Q1LT98; by sequence model); nuoN, NADH-quinone oxidoreductase subunit N (Q1LTA1; by sequence model)
- Bdellovibrio bacteriovorus (strain ATCC 15356 / DSM 50701 / NCIMB 9529 / HD100): nuoH, NADH-quinone oxidoreductase subunit H (Q6MGN3; by sequence model); nuoK, NADH-quinone oxidoreductase subunit K (Q6MGN5; by sequence model); nuoN, NADH-quinone oxidoreductase subunit N (Q6MGN8; by sequence model); nuoB, NADH-quinone oxidoreductase subunit B (Q6MIR4; by sequence model); nuoC, NADH-quinone oxidoreductase subunit C/D (Q6MIR5; by sequence model); nuoI, NADH-quinone oxidoreductase subunit I (Q6MIR9; by sequence model)
- Beijerinckia indica subsp. indica (strain ATCC 9039 / DSM 1715 / NCIMB 8712): nuoN, NADH-quinone oxidoreductase subunit N (B2IHV3; by sequence model); nuoK, NADH-quinone oxidoreductase subunit K (B2IHV6; by sequence model); nuoI, NADH-quinone oxidoreductase subunit I (B2IHV8; by sequence model); nuoD1, NADH-quinone oxidoreductase subunit D 1 (B2IHW4; by sequence model); nuoB, NADH-quinone oxidoreductase subunit B (B2IHW6; by sequence model); nuoD2, NADH-quinone oxidoreductase subunit D 2 (B2ILG7; by sequence model)
- Beutenbergia cavernae (strain ATCC BAA-8 / DSM 12333 / CCUG 43141 / JCM 11478 / NBRC 16432 / NCIMB 13614 / HKI 0122): nuoN, NADH-quinone oxidoreductase subunit N (C5C0R4; by sequence model); nuoK, NADH-quinone oxidoreductase subunit K (C5C0R7; by sequence model); nuoB, NADH-quinone oxidoreductase subunit B (C5C0S6; by sequence model)
- Blochmanniella floridana: nuoA, NADH-quinone oxidoreductase subunit A (Q7VRV2; by sequence model); nuoB, NADH-quinone oxidoreductase subunit B (Q7VRV3; by sequence model); nuoC, NADH-quinone oxidoreductase subunit C/D (Q7VRV4; by sequence model); nuoG, NADH-quinone oxidoreductase subunit G (Q7VRV7); nuoH, NADH-quinone oxidoreductase subunit H (Q7VRV8; by sequence model); nuoI, NADH-quinone oxidoreductase subunit I (Q7VRV9; by sequence model); nuoK, NADH-quinone oxidoreductase subunit K (Q7VRW1; by sequence model); nuoN, NADH-quinone oxidoreductase subunit N (Q7VRW4; by sequence model)
- Blochmanniella pennsylvanica (strain BPEN): nuoA, NADH-quinone oxidoreductase subunit A (Q492H6; by sequence model); nuoB, NADH-quinone oxidoreductase subunit B (Q492H7; by sequence model); nuoC, NADH-quinone oxidoreductase subunit C/D (Q492H8; by sequence model); nuoH, NADH-quinone oxidoreductase subunit H (Q492I2; by sequence model); nuoI, NADH-quinone oxidoreductase subunit I (Q492I3; by sequence model); nuoK, NADH-quinone oxidoreductase subunit K (Q492I5; by sequence model); nuoN, NADH-quinone oxidoreductase subunit N (Q492I8; by sequence model)
- Bordetella avium (strain 197N): nuoN, NADH-quinone oxidoreductase subunit N (Q2KUY6; by sequence model); nuoK, NADH-quinone oxidoreductase subunit K (Q2KUZ4; by sequence model); nuoI, NADH-quinone oxidoreductase subunit I (Q2KUZ8; by sequence model); nuoH, NADH-quinone oxidoreductase subunit H (Q2KUZ9; by sequence model); nuoD, NADH-quinone oxidoreductase subunit D (Q2KV09; by sequence model); nuoC, NADH-quinone oxidoreductase subunit C (Q2KV11; by sequence model); nuoB, NADH-quinone oxidoreductase subunit B (Q2KV17; by sequence model)
- Bordetella bronchiseptica (strain ATCC BAA-588 / NCTC 13252 / RB50) (Alcaligenes bronchisepticus): nuoB, NADH-quinone oxidoreductase subunit B (Q7WCU0; by sequence model); nuoC, NADH-quinone oxidoreductase subunit C (Q7WCU1; by sequence model); nuoD, NADH-quinone oxidoreductase subunit D (Q7WCU2; by sequence model); nuoH, NADH-quinone oxidoreductase subunit H (Q7WCU6; by sequence model); nuoI, NADH-quinone oxidoreductase subunit I (Q7WCU7; by sequence model); nuoK, NADH-quinone oxidoreductase subunit K (Q7WCU9; by sequence model)
- Bordetella parapertussis (strain 12822 / ATCC BAA-587 / NCTC 13253): nuoB, NADH-quinone oxidoreductase subunit B (Q7W5A8; by sequence model); nuoC, NADH-quinone oxidoreductase subunit C (Q7W5A9; by sequence model); nuoD, NADH-quinone oxidoreductase subunit D (Q7W5B0; by sequence model); nuoH, NADH-quinone oxidoreductase subunit H (Q7W5B4; by sequence model); nuoI, NADH-quinone oxidoreductase subunit I (Q7W5B5; by sequence model); nuoK, NADH-quinone oxidoreductase subunit K (Q7W5B7; by sequence model)
- Bordetella pertussis (strain Tohama I / ATCC BAA-589 / NCTC 13251): nuoK, NADH-quinone oxidoreductase subunit K (Q7VZP5; by sequence model); nuoI, NADH-quinone oxidoreductase subunit I (Q7VZP7; by sequence model); nuoH, NADH-quinone oxidoreductase subunit H (Q7VZP8; by sequence model); nuoD, NADH-quinone oxidoreductase subunit D (Q7VZQ2; by sequence model); nuoC, NADH-quinone oxidoreductase subunit C (Q7VZQ3; by sequence model); nuoB, NADH-quinone oxidoreductase subunit B (Q7VZQ4; by sequence model)
- Bordetella petrii (strain ATCC BAA-461 / DSM 12804 / CCUG 43448 / CIP 107267 / Se-1111R): nuoB, NADH-quinone oxidoreductase subunit B (A9II02; by sequence model); nuoC, NADH-quinone oxidoreductase subunit C (A9II05; by sequence model); nuoD, NADH-quinone oxidoreductase subunit D (A9II07; by sequence model); nuoH, NADH-quinone oxidoreductase subunit H (A9II17; by sequence model); nuoK, NADH-quinone oxidoreductase subunit K (A9II25; by sequence model)
- Bradyrhizobium diazoefficiens (strain JCM 10833 / BCRC 13528 / IAM 13628 / NBRC 14792 / USDA 110): nuoB, NADH-quinone oxidoreductase subunit B (Q89KI7; by sequence model); nuoD, NADH-quinone oxidoreductase subunit D (Q89KI9; by sequence model); nuoH, NADH-quinone oxidoreductase subunit H (Q89KJ5; by sequence model); nuoI, NADH-quinone oxidoreductase subunit I (Q89KJ6; by sequence model)
- Bradyrhizobium sp. (strain BTAi1 / ATCC BAA-1182): nuoK, NADH-quinone oxidoreductase subunit K (A5EK88; by sequence model); nuoI, NADH-quinone oxidoreductase subunit I (A5EK90; by sequence model); nuoH, NADH-quinone oxidoreductase subunit H (A5EK91; by sequence model); nuoD, NADH-quinone oxidoreductase subunit D (A5EK97; by sequence model); nuoB, NADH-quinone oxidoreductase subunit B (A5EK99; by sequence model)
- Bradyrhizobium sp. (strain ORS 278): nuoK, NADH-quinone oxidoreductase subunit K (A4YVK0; by sequence model); nuoI, NADH-quinone oxidoreductase subunit I (A4YVK2; by sequence model); nuoH, NADH-quinone oxidoreductase subunit H (A4YVK3; by sequence model); nuoD, NADH-quinone oxidoreductase subunit D (A4YVK9; by sequence model); nuoB, NADH-quinone oxidoreductase subunit B (A4YVL1; by sequence model)
- Brevibacillus brevis (strain 47 / JCM 6285 / NBRC 100599): nuoN, NADH-quinone oxidoreductase subunit N (C0Z763; by sequence model); nuoK, NADH-quinone oxidoreductase subunit K (C0Z766; by sequence model); nuoH, NADH-quinone oxidoreductase subunit H (C0Z769; by sequence model); nuoB, NADH-quinone oxidoreductase subunit B (C0Z772; by sequence model)
- Brucella abortus (strain 2308): nuoC, NADH-quinone oxidoreductase subunit C (Q2YNC7; by sequence model); nuoB, NADH-quinone oxidoreductase subunit B (Q2YNC8; by sequence model); nuoK, NADH-quinone oxidoreductase subunit K (Q2YNF3; by sequence model); nuoI, NADH-quinone oxidoreductase subunit I (Q2YNF5; by sequence model); nuoH, NADH-quinone oxidoreductase subunit H (Q2YNF6; by sequence model); nuoD, NADH-quinone oxidoreductase subunit D (Q2YNG0; by sequence model)
- Brucella abortus (strain S19): nuoB, NADH-quinone oxidoreductase subunit B (B2S544; by sequence model); nuoC, NADH-quinone oxidoreductase subunit C (B2S545; by sequence model); nuoD, NADH-quinone oxidoreductase subunit D (B2S546; by sequence model); nuoI, NADH-quinone oxidoreductase subunit I (B2S551; by sequence model); nuoK, NADH-quinone oxidoreductase subunit K (B2S553; by sequence model)
- Brucella abortus biovar 1 (strain 9-941): nuoK, NADH-quinone oxidoreductase subunit K (Q57DU1; by sequence model); nuoI, NADH-quinone oxidoreductase subunit I (Q57DU3; by sequence model); nuoH, NADH-quinone oxidoreductase subunit H (Q57DU4; by sequence model); nuoD, NADH-quinone oxidoreductase subunit D (Q57DU8; by sequence model); nuoC, NADH-quinone oxidoreductase subunit C (Q57DU9; by sequence model); nuoB, NADH-quinone oxidoreductase subunit B (Q57DV0; by sequence model)

These participants make up RHEA:57888: a quinone + NADH + 5 H(+)(in) = a quinol + NAD(+) + 4 H(+)(out)
General form of 1 reaction(s):
- a ubiquinone + NADH + 5 H(+)(in) = a ubiquinol + NAD(+) + 4 H(+)(out) (RHEA:29091) (part 1 of 7)
